Organism: Homo sapiens
Source: CancerGeneCensus, tumour types somatic

Members (4):
1. DCAF12L2, PCBP1, POLD1, POLG

Category: CRC